Reaction: acetyl-CoA + D-maltose = CoA + Acetyl-maltose
Mass and charge balanced.
Compounds:
- acetyl-CoA (MNXM1104266; chebi:57288), C23H34N7O17P3S, charge -4, SMILES CC(=O)SCCNC(=O)CCNC(=O)[C@H](O)C(C)(C)COP(=O)([O-])OP(=O)([O-])OC[C@H]1O[C@@H](N2C=NC3=C2N=CN=C3N)[C@H](O)[C@@H]1OP(=O)([O-])[O-]
- D-maltose (MNXM1106000; chebi:17306), C12H22O11, charge 0, SMILES OC[C@H]1O[C@H](O[C@H]2[C@H](O)[C@@H](O)C(O)O[C@@H]2CO)[C@H](O)[C@@H](O)[C@@H]1O
- CoA (MNXM727276; chebi:57287), C21H32N7O16P3S, charge -4, SMILES CC(C)(COP(=O)([O-])OP(=O)([O-])OC[C@H]1O[C@@H](N2C=NC3=C2N=CN=C3N)[C@H](O)[C@@H]1OP(=O)([O-])[O-])[C@@H](O)C(=O)NCCC(=O)NCCS
- Acetyl-maltose (MNXM730608; keggC:C02130), C14H24O12, charge 0, SMILES CC(=O)OC[C@H]1O[C@H](O[C@H]2[C@H](O)[C@@H](O)C(O)O[C@@H]2CO)[C@H](O)[C@@H](O)[C@@H]1O

The same reaction in each source database:
- KEGG: Acetyl-CoA + Maltose <=> CoA + Acetyl-maltose
- MetaCyc: maltose + acetyl-CoA => 6-O-acetyl-alpha-D-glucopyranosyl-(1->4)-D-glucose + coenzyme A
- ModelSEED: Acetyl-CoA + Maltose = CoA + Acetyl-maltose

Names: acetyl-CoA:maltose O-acetyltransferase; Acetyl-CoA:maltose O-acetyltransferase; MAT; R01556; maltose O-acetyltransferase; maltose transacetylase
EC numbers: 2.3.1.79 (maltose O-acetyltransferase)
Source identifiers: KEGG R01556, MetaCyc MALTACETYLTRAN-RXN, ModelSEED rxn01133, ModelSEED rxn15224
MetaNetX MNXR145502
